One subsystem of Recon3D flux-consistent model, a genome-scale metabolic model of Homo sapiens, version 3.01: 40 reactions and 37 genes.

reaction | equation | compartment | EC | gene rule | PMID
Glcn-Acylpi Mannosyltransferase, Endoplasmic Reticulum | 0.1 Dolichyl Phosphate D-Mannose, Human Uterine Homolog + Glucosaminyl-Acylphosphatidylinositol => H+ + 0.1 Dolichyl Phosphate + Mannosyl-Glucosaminyl-Acylphosphatidylinositiol (H2) | endoplasmic reticulum | 1.1.1.44 | PIGM and PIGX | 11226175, 15635094
H2 Phosphoethanolaminyl Transferase, Endoplasmic Reticulum | Mannosyl-Glucosaminyl-Acylphosphatidylinositiol (H2) + Phosphatidylethanolamine => Diglyceride + Phosphoethanolaminyl-Mannosyl-Glucosylaminyl-Acylphosphatidylinositol (H5) | endoplasmic reticulum | 3.5.4.16 | PIGN or PIGN | 10574991
H5 Mannosyltransferase, Endoplasmic Reticulum | 0.1 Dolichyl Phosphate D-Mannose, Human Uterine Homolog + Phosphoethanolaminyl-Mannosyl-Glucosylaminyl-Acylphosphatidylinositol (H5) => H+ + (Mannosyl),(Phosphoethanolaminyl)-Mannosyl-Glucosylaminyl-Acylphosphatidylinositol (B) + 0.1 Dolichyl Phosphate | endoplasmic reticulum | - | PIGV | 15623507
B Mannosyltransferase, Endoplasmic Reticulum | (Mannosyl),(Phosphoethanolaminyl)-Mannosyl-Glucosylaminyl-Acylphosphatidylinositol (B) + 0.1 Dolichyl Phosphate D-Mannose, Human Uterine Homolog => H+ + (Dimannosyl),(Phosphoethanolaminyl)-Mannosyl-Glucosylaminyl-Acylphosphatidylinositol (H6) + 0.1 Dolichyl Phosphate | endoplasmic reticulum | - | PIGB | 8861954
H6 Phosphoethanolaminyl Transferase, Endoplasmic Reticulum | (Dimannosyl),(Phosphoethanolaminyl)-Mannosyl-Glucosylaminyl-Acylphosphatidylinositol (H6) + Phosphatidylethanolamine => Diglyceride + (Phosphoethanolaminyl-Dimannosyl),(Phosphoethanolaminyl)-Mannosyl-Glucosaminyl-Acylphosphatidylinositol (H7) | endoplasmic reticulum | - | (PIGO and PIGF) or (PIGO and PIGF) or (PIGF and PIGO) or (PIGO and PIGF) | 10781593, 8463218
H7 Phosphoethanolaminyl Transferase, Endoplasmic Reticulum | Phosphatidylethanolamine + (Phosphoethanolaminyl-Dimannosyl),(Phosphoethanolaminyl)-Mannosyl-Glucosaminyl-Acylphosphatidylinositol (H7) => Diglyceride + Gpi Heparan Sulfate | endoplasmic reticulum | - | (PIGF and PIGG) or (PIGF and PIGG) | 15632136
H8 Transamidase, Endoplasmic Reticulum | Gpi Heparan Sulfate + Glycophosphatidylinositol (Gpi)-Anchored Protein Precursor => Glycophosphatidylinositol (Gpi) Signal Sequence (C-Terminal Peptide) + {[(Prot-PE-Man),(PE)-Man],[PE]}-Man-GlcN-AcylPI | endoplasmic reticulum | - | PIGK and GPAA1 and PIGU and PIGS and PIGT | 10727241, 11483512, 12802054, 15632136, 9356492, 9468317
Glycophosphatidylinositol (Gpi) Deacylase, Endoplasmic Reticulum | H2O + {[(Prot-PE-Man),(PE)-Man],[PE]}-Man-GlcN-AcylPI => H+ + Deacylated-Glycophosphatidylinositol (Gpi)-Anchored Protein + Hexadecanoate (N-C16:0) | endoplasmic reticulum | - | PGAP1 | 14734546
H7 Mannosyltransferase, Endoplasmic Reticulum | 0.1 Dolichyl Phosphate D-Mannose, Human Uterine Homolog + (Phosphoethanolaminyl-Dimannosyl),(Phosphoethanolaminyl)-Mannosyl-Glucosaminyl-Acylphosphatidylinositol (H7) => H+ + 0.1 Dolichyl Phosphate + ({[(Mannosyl),(Phosphoethanolaminyl)]-Dimannosyl},{Phosphoethanolaminyl})-Mannosyl-Glucosaminyl-Acylphosphatidylinositol (M4B) (Mem2Emgacpail Heparan Sulfate) | endoplasmic reticulum | - | PIGZ | 15208306
M4B Transamidase, Endoplasmic Reticulum | ({[(Mannosyl),(Phosphoethanolaminyl)]-Dimannosyl},{Phosphoethanolaminyl})-Mannosyl-Glucosaminyl-Acylphosphatidylinositol (M4B) (Mem2Emgacpail Heparan Sulfate) + Glycophosphatidylinositol (Gpi)-Anchored Protein Precursor => Glycophosphatidylinositol (Gpi) Signal Sequence (C-Terminal Peptide) + ({[(mannosyl),(phosphoethanolaminyl)]-dimannosyl},{phosphoethanolaminyl})-mannosyl-glucosaminyl-acylphosphatidylinositol-Protein (M4B) | endoplasmic reticulum | - | PIGK and PIGU and GPAA1 and PIGS and PIGT | 10727241, 11483512, 12802054, 15208306, 9356492, 9468317
H7' Transamidase, Endoplasmic Reticulum | (Phosphoethanolaminyl-Dimannosyl),(Phosphoethanolaminyl)-Mannosyl-Glucosaminyl-Acylphosphatidylinositol (H7) + Glycophosphatidylinositol (Gpi)-Anchored Protein Precursor => Glycophosphatidylinositol (Gpi) Signal Sequence (C-Terminal Peptide) + (Phosphoethanolaminyl-Dimannosyl),(Phosphoethanolaminyl)-Mannosyl-Glucosaminyl-Acylphosphatidylinositol | endoplasmic reticulum | - | PIGK and GPAA1 and PIGU and PIGS and PIGT | 10727241, 11483512, 12802054, 15632136, 9356492, 9468317
Glycophosphatidylinositol (Gpi) Deacylase, Endoplasmic Reticulum | H2O + (Phosphoethanolaminyl-Dimannosyl),(Phosphoethanolaminyl)-Mannosyl-Glucosaminyl-Acylphosphatidylinositol => H+ + Deacylated-(Phosphoethanolaminyl-Dimannosyl),(Phosphoethanolaminyl)-Mannosyl-Glucosaminyl-Acylphosphatidylinositol + Hexadecanoate (N-C16:0) | endoplasmic reticulum | 6.3.5.2 | PGAP1 | 14734546
H6 Mannosyltransferase, Endoplasmic Reticulum | (Dimannosyl),(Phosphoethanolaminyl)-Mannosyl-Glucosylaminyl-Acylphosphatidylinositol (H6) + 0.1 Dolichyl Phosphate D-Mannose, Human Uterine Homolog => H+ + 0.1 Dolichyl Phosphate + (Trimannosyl),(Phosphoethanolaminyl)-Mannosyl-Glucosaminyl-Acylphosphatidylinositol (M4C) | endoplasmic reticulum | - | PIGZ | 15208306
M4C Phosphoethanolaminyl Transferase, Endoplasmic Reticulum | Phosphatidylethanolamine + (Trimannosyl),(Phosphoethanolaminyl)-Mannosyl-Glucosaminyl-Acylphosphatidylinositol (M4C) => Diglyceride + ({[(Mannosyl),(Phosphoethanolaminyl)]-Dimannosyl},{Phosphoethanolaminyl})-Mannosyl-Glucosaminyl-Acylphosphatidylinositol (M4B) (Mem2Emgacpail Heparan Sulfate) | endoplasmic reticulum | - | (PIGO and PIGF) or (PIGF and PIGO) or (PIGO and PIGF) or (PIGO and PIGF) | 15208306, 15632136
H2 Mannosyltransferase, Endoplasmic Reticulum | 0.1 Dolichyl Phosphate D-Mannose, Human Uterine Homolog + Mannosyl-Glucosaminyl-Acylphosphatidylinositiol (H2) => H+ + 0.1 Dolichyl Phosphate + Dimannosyl-Glucosaminyl-Acylphosphatidylinositol (H3) | endoplasmic reticulum | 4.6.1.2 | PIGV | 15623507
H3 Phosphoethanolaminyl Transferase, Endoplasmic Reticulum | Phosphatidylethanolamine + Dimannosyl-Glucosaminyl-Acylphosphatidylinositol (H3) => (Mannosyl),(Phosphoethanolaminyl)-Mannosyl-Glucosylaminyl-Acylphosphatidylinositol (B) + Diglyceride | endoplasmic reticulum | - | PIGN or PIGN | 10574991
H3 Mannosyltransferase, Endoplasmic Reticulum | 0.1 Dolichyl Phosphate D-Mannose, Human Uterine Homolog + Dimannosyl-Glucosaminyl-Acylphosphatidylinositol (H3) => H+ + 0.1 Dolichyl Phosphate + Trimannosyl-Glucosaminyl-Acylphosphatidylinositol (H4) | endoplasmic reticulum | - | PIGB | 8861954
H4 Phosphoethanolaminyl Transferase, Endoplasmic Reticulum | Phosphatidylethanolamine + Trimannosyl-Glucosaminyl-Acylphosphatidylinositol (H4) => Diglyceride + Phosphoethanolaminyl-Trimannosyl-Glucosaminyl-Acylphosphatidylinositol (H6) | endoplasmic reticulum | - | (PIGO and PIGF) or (PIGO and PIGF) or (PIGF and PIGO) or (PIGO and PIGF) | 10781593, 8463218
H6' Phosphoethanolaminyl Transferase, Endoplasmic Reticulum | Phosphatidylethanolamine + Phosphoethanolaminyl-Trimannosyl-Glucosaminyl-Acylphosphatidylinositol (H6) => Diglyceride + (Phosphoethanolaminyl-Mannosyl),(Phosphoethanolaminyl)-Dimannosyl-Glucosaminyl-Acylphosphatidylinositol (H7) | endoplasmic reticulum | - | (PIGF and PIGG) or (PIGF and PIGG) | 15632136
H7' Phosphoethanolaminyl Transferase, Endoplasmic Reticulum | Phosphatidylethanolamine + (Phosphoethanolaminyl-Mannosyl),(Phosphoethanolaminyl)-Dimannosyl-Glucosaminyl-Acylphosphatidylinositol (H7) => Diglyceride + Gpi Heparan Sulfate | endoplasmic reticulum | - | PIGN or PIGN | 10574991
H6' Phosphoethanolaminyl Transferase, Endoplasmic Reticulum | Phosphatidylethanolamine + Phosphoethanolaminyl-Trimannosyl-Glucosaminyl-Acylphosphatidylinositol (H6) => Diglyceride + (Phosphoethanolaminyl-Dimannosyl),(Phosphoethanolaminyl)-Mannosyl-Glucosaminyl-Acylphosphatidylinositol (H7) | endoplasmic reticulum | - | PIGN or PIGN | 10574991
H4 Phosphoethanolaminyl Transferase, Endoplasmic Reticulum | Phosphatidylethanolamine + Trimannosyl-Glucosaminyl-Acylphosphatidylinositol (H4) => (Dimannosyl),(Phosphoethanolaminyl)-Mannosyl-Glucosylaminyl-Acylphosphatidylinositol (H6) + Diglyceride | endoplasmic reticulum | - | PIGN or PIGN | 10574991
Phosphatidylinositol-3,4-Bisphosphate 4-Phosphatase | H2O + Phosphatidylinositol 4,5-Bisphosphate <=> Orthophosphate + 1-Phosphatidyl-1D-Myo-Inositol 5-Phosphate | nucleus | 3.1.3.66 | - | 11756679, 7556092, 7567999, 9295334, 9356448
Phosphatidylinositol-3,4,5-Trisphosphate 3-Phosphatase | H2O + 1-Phosphatidyl-1D-Myo-Inositol 5-Phosphate <=> 1-Phosphatidyl-1D-Myo-Inositol + Orthophosphate | nucleus | 3.1.3.67 | - | 7556092, 9367831
Phosphatidylinositol-3,4-Bisphosphate 4-Phosphatase | H2O + 1-Phosphatidyl-1D-Myo-Inositol 4-Phosphate <=> 1-Phosphatidyl-1D-Myo-Inositol + Orthophosphate | nucleus | 3.1.3.66 | - | 7556092
Phosphatidylinositol 3-Kinase | ATP + 1-Phosphatidyl-1D-Myo-Inositol 5-Phosphate => H+ + ADP + 1-Phosphatidyl-1D-Myo-Inositol 3,5-Bisphosphate | nucleus | 2.7.1.137 | PIK3C2A or PIK3C2B or PIK3C2G | 10358929, 11493657, 9043658, 9211928
1-Phosphatidylinositol-4-Phosphate 5-Kinase | ATP + 1-Phosphatidyl-1D-Myo-Inositol 3-Phosphate => H+ + ADP + 1-Phosphatidyl-1D-Myo-Inositol 3,5-Bisphosphate | nucleus | 2.7.1.68 | - | 10231032, 10358929, 11493657, 9211928
Phosphatidylinositol-3,4-Bisphosphate 4-Phosphatase | H2O + 1-Phosphatidyl-1D-Myo-Inositol 3,5-Bisphosphate <=> Orthophosphate + 1-Phosphatidyl-1D-Myo-Inositol 5-Phosphate | cytosol | 3.1.3.66 | MTMR3 or MTMR3 or MTMR3 or MTMR2 | 7556092
RE3270C | H2O + 1-Phosphatidyl-1D-Myo-Inositol 3-Phosphate <=> Orthophosphate + 1-Phosphatidyl-1D-Myo-Inositol | cytosol | - | - | 7556092
Phosphatidylinositol N-Acetylglucosaminyltransferase | 1-Phosphatidyl-1D-Myo-Inositol + Uridine-5'-Diphosphate-N-Acetyl-Alpha-D-Glucosamine => H+ + Uridine Diphosphate + 6-(N-Acetyl-Alpha-D-Glucosaminyl)-1-Phosphatidyl-1D-Myo-Inositol | cytosol | 2.4.1.198 | (PIGC and PIGP and PIGH and PIGA and PIGQ and DPM2) or (PIGC and PIGP and PIGH and PIGQ and PIGA and DPM2) or (PIGP and PIGQ and PIGA and PIGH and PIGC and DPM2) or (PIGP and PIGA and PIGH and PIGQ and DPM2 and PIGC) or (PIGP and PIGQ and PIGA and PIGH and PIGC and DPM2) or (PIGC and PIGP and PIGQ and PIGA and PIGH and DPM2) or (PIGP and PIGQ and PIGA and PIGH and PIGC and DPM2) or (PIGP and PIGQ and PIGA and PIGH and DPM2 and PIGC) or (PIGP and PIGQ and PIGA and PIGH and PIGC and DPM2) or (PIGP and PIGA and PIGH and PIGQ and PIGC and DPM2) or (PIGP and PIGH and PIGQ and PIGA and DPM2 and PIGC) or (PIGC and PIGP and PIGQ and PIGA and PIGH and DPM2) or (PIGP and PIGQ and PIGA and PIGH and DPM2 and PIGC) or (PIGC and PIGP and PIGA and PIGH and PIGQ and DPM2) or (PIGP and PIGA and PIGH and PIGQ and DPM2 and PIGC) or (PIGP and PIGA and PIGH and PIGQ and DPM2 and PIGC) or (PIGC and PIGP and PIGQ and PIGA and PIGH and DPM2) or (PIGC and PIGP and PIGQ and PIGH and PIGA and DPM2) or (PIGC and PIGQ and PIGP and PIGA and PIGH and DPM2) or (PIGC and PIGQ and PIGP and PIGA and PIGH and DPM2) or (PIGP and PIGH and PIGA and PIGQ and DPM2 and PIGC) or (PIGP and PIGA and PIGH and PIGQ and DPM2 and PIGC) or (PIGC and PIGP and PIGH and PIGA and PIGQ and DPM2) or (PIGP and PIGQ and PIGH and PIGA and PIGC and DPM2) or (PIGC and PIGP and PIGQ and PIGH and PIGA and DPM2) or (PIGP and PIGQ and PIGA and PIGH and DPM2 and PIGC) or (PIGC and PIGP and PIGA and PIGH and PIGQ and DPM2) or (PIGP and PIGH and PIGA and PIGQ and PIGC and DPM2) or (PIGC and PIGP and PIGA and PIGH and PIGQ and DPM2) or (PIGC and PIGP and PIGQ and PIGA and PIGH and DPM2) or (PIGC and PIGP and PIGA and PIGH and PIGQ and DPM2) or (PIGC and PIGP and PIGQ and PIGA and PIGH and DPM2) or (PIGC and PIGP and PIGA and PIGQ and PIGH and DPM2) or (PIGP and PIGA and PIGQ and PIGH and DPM2 and PIGC) or (PIGP and PIGQ and PIGA and PIGH and DPM2 and PIGC) or (PIGP and PIGQ and PIGA and PIGH and DPM2 and PIGC) or (PIGP and PIGA and PIGH and PIGQ and PIGC and DPM2) or (PIGC and PIGP and PIGQ and PIGA and PIGH and DPM2) or (PIGP and PIGQ and PIGA and PIGH and DPM2 and PIGC) or (PIGP and PIGA and PIGQ and PIGH and PIGC and DPM2) or (PIGQ and PIGP and PIGA and PIGH and PIGC and DPM2) or (PIGC and PIGQ and PIGP and PIGA and PIGH and DPM2) or (PIGP and PIGA and PIGH and PIGQ and DPM2 and PIGC) or (PIGC and PIGQ and PIGP and PIGA and PIGH and DPM2) or (PIGC and PIGP and PIGQ and PIGA and PIGH and DPM2) or (PIGP and PIGA and PIGQ and PIGH and PIGC and DPM2) or (PIGC and PIGP and PIGQ and PIGA and PIGH and DPM2) or (PIGP and PIGH and PIGQ and PIGA and PIGC and DPM2) or (PIGC and PIGP and PIGQ and PIGA and PIGH and DPM2) or (PIGP and PIGC and PIGQ and PIGA and PIGH and DPM2) or (PIGP and PIGA and PIGH and PIGQ and DPM2 and PIGC) or (PIGP and PIGQ and PIGH and PIGA and PIGC and DPM2) or (PIGP and PIGA and PIGH and PIGQ and DPM2 and PIGC) or (PIGC and PIGP and PIGA and PIGH and PIGQ and DPM2) or (PIGQ and PIGP and PIGA and PIGH and PIGC and DPM2) or (PIGP and PIGQ and PIGA and PIGH and DPM2 and PIGC) or (PIGP and PIGH and PIGA and PIGQ and DPM2 and PIGC) or (PIGQ and PIGP and PIGA and PIGH and DPM2 and PIGC) or (PIGC and PIGP and PIGA and PIGH and PIGQ and DPM2) or (PIGC and PIGP and PIGQ and PIGA and PIGH and DPM2) or (PIGC and PIGP and PIGA and PIGH and PIGQ and DPM2) or (PIGC and PIGP and PIGH and PIGA and PIGQ and DPM2) or (PIGC and PIGP and PIGA and PIGQ and PIGH and DPM2) or (PIGP and PIGQ and PIGH and PIGA and DPM2 and PIGC) or (PIGQ and PIGP and PIGH and PIGA and PIGC and DPM2) or (PIGC and PIGP and PIGA and PIGQ and PIGH and DPM2) or (PIGC and PIGP and PIGQ and PIGH and PIGA and DPM2) or (PIGC and PIGP and PIGA and PIGH and PIGQ and DPM2) or (PIGC and PIGQ and PIGP and PIGA and PIGH and DPM2) or (PIGC and PIGP and PIGQ and PIGA and PIGH and DPM2) or (PIGP and PIGQ and PIGH and PIGA and DPM2 and PIGC) or (PIGC and PIGP and PIGA and PIGQ and PIGH and DPM2) | 10814524, 10907851, 11331941, 11418246, 12655644, 7680492, 8193350, 8407896, 8806613, 9325057, 9463366
N-Acetylglucosaminylphosphatidylinositol Deacetylase | H2O + 6-(N-Acetyl-Alpha-D-Glucosaminyl)-1-Phosphatidyl-1D-Myo-Inositol => Acetate + D-Glucosaminylphosphatidylinositol | cytosol | 3.5.1.89 | PIGL | 10085243, 14742432
Glucosaminylphosphatidyl Inositol Acetyltransferase | D-Glucosaminylphosphatidylinositol + Palmitoyl Coenzyme A (N-C16:0 Coenzyme A) => CoA + Glucosaminyl-Acylphosphatidylinositol | cytosol | - | PIGW | 14517336
Phospholipase D | H2O + 1-Phosphatidyl-1D-Myo-Inositol <=> H+ + Phosphatidate + Myo-Inositol | cytosol | 3.1.4.4 | PLD2 | 3135804
1-Phosphatidylinositol-4-Phosphate 5-Kinase | ATP + 1-Phosphatidyl-1D-Myo-Inositol => ADP + H+ + 1-Phosphatidyl-1D-Myo-Inositol 5-Phosphate | endoplasmic reticulum | 2.7.1.68 | PIP4K2A or PIP4K2B or PIP4K2C | 10231032, 10358929, 11493657, 9211928
Phosphatidylinositol-3,4,5-Trisphosphate 3-Phosphatase | H2O + 1-Phosphatidyl-1D-Myo-Inositol 5-Phosphate <=> Orthophosphate + 1-Phosphatidyl-1D-Myo-Inositol | endoplasmic reticulum | 3.1.3.67 | TPTE2 | 7556092, 9367831
Phospholipase D | H2O + 1-Phosphatidyl-1D-Myo-Inositol <=> H+ + Phosphatidate + Myo-Inositol | endoplasmic reticulum | 3.1.4.4 | PLD1 | 3135804
Phosphatidylinositol-3,4-Bisphosphate 4-Phosphatase | H2O + Phosphatidylinositol 4,5-Bisphosphate <=> Orthophosphate + 1-Phosphatidyl-1D-Myo-Inositol 5-Phosphate | mitochondrion | 3.1.3.66 | OXSM | 11756679, 7556092, 7567999, 9295334, 9356448
1-Phosphatidylinositol 4-Kinase | ATP + 1-Phosphatidyl-1D-Myo-Inositol 5-Phosphate => H+ + ADP + Phosphatidylinositol 4,5-Bisphosphate | mitochondrion | 2.7.1.67 | PI4KA or PI4KB | 10358929, 11493657, 7961848, 9211928
1-Phosphatidylinositol-4-Phosphate 5-Kinase | ATP + 1-Phosphatidyl-1D-Myo-Inositol 3,5-Bisphosphate => ADP + H+ + 1-Phosphatidyl-1D-Myo-Inositol 3,4,5-Trisphosphate | endoplasmic reticulum | 2.7.1.68 | PIP4K2A or PIP4K2B or PIP4K2C | 10231032, 10358929, 11493657, 9211928
Phosphatidylinositol-3,4,5-Trisphosphate 3-Phosphatase | H2O + 1-Phosphatidyl-1D-Myo-Inositol 3,4,5-Trisphosphate <=> Orthophosphate + 1-Phosphatidyl-1D-Myo-Inositol 3,5-Bisphosphate | endoplasmic reticulum | 3.1.3.67 | TPTE2 | 7556092

Subsystem: Phosphatidylinositol phosphate metabolism